5-phospho-alpha-D-ribose 1-diphosphate biosynthesis in Brucella melitensis biotype 1 (strain ATCC 23456 / CCUG 17765 / NCTC 10094 / 16M)

Class: Metabolic intermediate biosynthesis

Sub-pathway: 5-phospho-alpha-D-ribose 1-diphosphate from D-ribose 5-phosphate (route I)
Step 1 of 1: Ribose-phosphate pyrophosphokinase, gene prs (BMEI0483), UniProt Q8YIG1, EC 2.7.6.1
  D-ribose 5-phosphate + ATP = 5-phospho-alpha-D-ribose 1-diphosphate + AMP + H(+) [RHEA:15609]
  Cofactors: Mg(2+)
  Location: Cytoplasm
  Function: Involved in the biosynthesis of the central metabolite phospho-alpha-D-ribosyl-1-pyrophosphate (PRPP) via the transfer of pyrophosphoryl group from ATP to 1-hydroxyl of ribose-5-phosphate (Rib-5-P).
  Evidence for the pathway: by sequence model
